Organism: Pseudomonas aeruginosa PAO1
Location: Cytoplasmic
Specific function: ATP binding

Protein: hypothetical protein (PA2707)